Sulfur metabolism in an organism that the file does not name
Subsystem of OptFlux repository model iCM925, a genome-scale metabolic model of an organism that the file does not name. It holds 3 reactions and 4 genes.

1. ADSR
   amp + fad + 2 h + so3 <-> aps + fadh2  (cytoplasm)
   Genes: Cbei_4189

2. HSFOR
   3 fdxrd + 8 h + so3 -> 3 fdxox + 3 h2o + h2s  (cytoplasm)
   Genes: Cbei_3024

3. Sulfate adenyltransferase (SADT2), EC 2.7.7.4
   atp + gtp + h2o + so4 -> aps + gdp + pi + ppi  (cytoplasm)
   Genes: Cbei_4186 or Cbei_4187